5-nitro-2-(3-phenylpropylamino)benzoic acid
Homo sapiens, Comparative Toxicogenomics Database, MeSH C058176

5-nitro-2-(3-phenylpropylamino)benzoic acid results in increased expression of mRNA:
- CCND1, CLCN3 (PMID 21538933)

5-nitro-2-(3-phenylpropylamino)benzoic acid results in decreased activity of protein:
- CFTR (PMID 15131065)
- SCT (PMID 10880878)

5-nitro-2-(3-phenylpropylamino)benzoic acid results in decreased expression of protein:
- CASP3 (PMID 21538933)

Interactions in context:
- 5-nitro-2-(3-phenylpropylamino)benzoic acid inhibits the reaction [ABCC5 protein results in decreased susceptibility to Fluorouracil] (PMID 15897250)
- 5-nitro-2-(3-phenylpropylamino)benzoic acid inhibits the reaction [ABCC5 protein results in decreased susceptibility to Thioguanine] (PMID 15897250)
- 5-nitro-2-(3-phenylpropylamino)benzoic acid promotes the reaction [VIP protein results in increased expression of AQP3 mRNA] (PMID 12542607)
- 5-nitro-2-(3-phenylpropylamino)benzoic acid analog binds to and results in increased activity of CFTR protein (PMID 15857825)
- 5-nitro-2-(3-phenylpropylamino)benzoic acid analog binds to and results in increased activity of CFTR protein mutant form (PMID 15857825)
- 5-nitro-2-(3-phenylpropylamino)benzoic acid binds to and results in increased activity of CFTR protein (PMID 15857825)
- 5-nitro-2-(3-phenylpropylamino)benzoic acid binds to and results in increased activity of CFTR protein mutant form (PMID 15857825)
- [5-nitro-2-(3-phenylpropylamino)benzoic acid results in increased expression of CLCN3 mRNA] which results in decreased susceptibility to Cisplatin (PMID 21538933)
- 5-nitro-2-(3-phenylpropylamino)benzoic acid binds to and results in increased activity of GPR35 protein (PMID 20826425)
- 5-nitro-2-(3-phenylpropylamino)benzoic acid inhibits the reaction [SLC16A1 protein results in increased uptake of Butyrates] (PMID 19023563)
- 5-nitro-2-(3-phenylpropylamino)benzoic acid inhibits the reaction [SLC5A5 protein results in increased uptake of Iodine] (PMID 27979590)

Effects on cell and tissue processes:
- 5-nitro-2-(3-phenylpropylamino)benzoic acid inhibits the reaction [Melatonin promotes the reaction [flavone results in increased apoptotic process]], in HT29 Cells (PMID 15800915)
- 5-nitro-2-(3-phenylpropylamino)benzoic acid inhibits the reaction [[Mannitol deficiency results in increased chloride transmembrane transport] which results in increased cell volume homeostasis], in Nasopharynx, Cell Line, Tumor (PMID 22108225)
- 5-nitro-2-(3-phenylpropylamino)benzoic acid inhibits the reaction [[Mannitol deficiency results in increased chloride transmembrane transport] which results in increased cell volume homeostasis], in Nasopharynx, Epithelium, Cell Line, Transformed (PMID 22108225)
- 5-nitro-2-(3-phenylpropylamino)benzoic acid inhibits the reaction [[[Mannitol deficiency results in increased positive regulation of cell volume] which results in increased chloride transmembrane transport] which results in increased cell volume homeostasis], in Nasopharynx, Cell Line, Tumor (PMID 22108225)
- 5-nitro-2-(3-phenylpropylamino)benzoic acid inhibits the reaction [[[Mannitol deficiency results in increased positive regulation of cell volume] which results in increased chloride transmembrane transport] which results in increased cell volume homeostasis], in Nasopharynx, Epithelium, Cell Line, Transformed (PMID 22108225)
- 5-nitro-2-(3-phenylpropylamino)benzoic acid inhibits the reaction [[Sodium Chloride deficiency results in increased chloride transmembrane transport] which results in increased cell volume homeostasis], in Hepatocytes, Cells, Cultured (PMID 10952234)
- 5-nitro-2-(3-phenylpropylamino)benzoic acid inhibits the reaction [5-nitro-2-(N-3-(4-azido-2,3,5,6-tetrafluorophenyl)propylamino)benzoic acid results in decreased chloride transmembrane transport], in Erythrocytes, Cell Membrane (PMID 7726565)
- 5-nitro-2-(3-phenylpropylamino)benzoic acid inhibits the reaction [Adenosine Triphosphate results in increased chloride transmembrane transport], in Nasopharynx, Cell Line, Tumor (PMID 21792908)
- 5-nitro-2-(3-phenylpropylamino)benzoic acid inhibits the reaction [Mannitol deficiency results in increased chloride transmembrane transport], in Nasopharynx, Cell Line, Tumor (PMID 22108225)
- 5-nitro-2-(3-phenylpropylamino)benzoic acid inhibits the reaction [Mannitol deficiency results in increased chloride transmembrane transport], in Nasopharynx, Epithelium, Cell Line, Transformed (PMID 22108225)
- 5-nitro-2-(3-phenylpropylamino)benzoic acid inhibits the reaction [[Mannitol deficiency results in increased positive regulation of cell volume] which results in increased chloride transmembrane transport], in Nasopharynx, Cell Line, Tumor (PMID 22108225)
- 5-nitro-2-(3-phenylpropylamino)benzoic acid inhibits the reaction [[Mannitol deficiency results in increased positive regulation of cell volume] which results in increased chloride transmembrane transport], in Nasopharynx, Epithelium, Cell Line, Transformed (PMID 22108225)
- 5-nitro-2-(3-phenylpropylamino)benzoic acid inhibits the reaction [Sodium Chloride deficiency results in increased chloride transmembrane transport], in Hepatocytes, Cells, Cultured (PMID 10952234)
- 5-nitro-2-(3-phenylpropylamino)benzoic acid promotes the reaction [Mannitol results in decreased chloride transmembrane transport], in Nasopharynx, Cell Line, Tumor (PMID 21792908)
- 5-nitro-2-(3-phenylpropylamino)benzoic acid results in decreased chloride transmembrane transport, in Intestinal Mucosa, Cell Line, Transformed (PMID 1718974)
- 5-nitro-2-(3-phenylpropylamino)benzoic acid results in decreased chloride transmembrane transport, in Nasopharynx, Cell Line, Tumor (PMID 21792908, 22108225)
- 5-nitro-2-(3-phenylpropylamino)benzoic acid results in decreased chloride transmembrane transport, in Nasopharynx, Epithelium, Cell Line, Transformed (PMID 22108225)
- 5-nitro-2-(3-phenylpropylamino)benzoic acid results in decreased chloride transmembrane transport, in Lung, Epithelial Cells, Cells, Cultured (PMID 28411035)
- [5-nitro-2-(3-phenylpropylamino)benzoic acid results in decreased volume-sensitive chloride channel activity] which results in decreased chloride transmembrane transport, in HEK293 Cells (PMID 29421809)
- 5-nitro-2-(3-phenylpropylamino)benzoic acid results in increased negative regulation of voltage-gated potassium channel activity, in HEK293 Cells (PMID 29421809)
- [5-nitro-2-(3-phenylpropylamino)benzoic acid results in increased negative regulation of voltage-gated potassium channel activity] which results in decreased outward rectifier potassium channel activity, in HEK293 Cells (PMID 29421809)
- 5-nitro-2-(3-phenylpropylamino)benzoic acid inhibits the reaction [Bacterial Toxins results in increased positive regulation by symbiont of host receptor-mediated endocytosis], in Duodenum, Cell Line, Tumor (PMID 17030583)
- 5-nitro-2-(3-phenylpropylamino)benzoic acid inhibits the reaction [Bacterial Toxins results in increased positive regulation by symbiont of host vacuole organization], in Duodenum, Cell Line, Tumor (PMID 17030583)
- 5-nitro-2-(3-phenylpropylamino)benzoic acid inhibits the reaction [ABCC5 protein inhibits the reaction [Fluorouracil results in decreased positive regulation of cell population proliferation]], in HEK293 Cells (PMID 15897250)
- 5-nitro-2-(3-phenylpropylamino)benzoic acid inhibits the reaction [ABCC5 protein inhibits the reaction [Thioguanine results in decreased positive regulation of cell population proliferation]], in HEK293 Cells (PMID 15897250)
- 5-nitro-2-(3-phenylpropylamino)benzoic acid results in decreased positive regulation of cell population proliferation, in Nasopharynx, Cell Line, Tumor (PMID 22108225)
- 5-nitro-2-(3-phenylpropylamino)benzoic acid results in decreased positive regulation of cell population proliferation, in Nasopharynx, Epithelium, Cell Line, Transformed (PMID 22108225)
- 5-nitro-2-(3-phenylpropylamino)benzoic acid inhibits the reaction [Mannitol deficiency results in increased positive regulation of cell volume], in Nasopharynx, Cell Line, Tumor (PMID 22108225)
- 5-nitro-2-(3-phenylpropylamino)benzoic acid inhibits the reaction [Mannitol deficiency results in increased positive regulation of cell volume], in Nasopharynx, Epithelium, Cell Line, Transformed (PMID 22108225)
- 5-nitro-2-(3-phenylpropylamino)benzoic acid results in increased positive regulation of cell volume, in Nasopharynx, Cell Line, Tumor (PMID 21792908, 22108225)
- 5-nitro-2-(3-phenylpropylamino)benzoic acid results in increased positive regulation of cell volume, in Nasopharynx, Epithelium, Cell Line, Transformed (PMID 22108225)
- 5-nitro-2-(3-phenylpropylamino)benzoic acid inhibits the reaction [KNG1 protein modified form results in increased positive regulation of membrane depolarization], in HEK293 Cells (PMID 23054060)
- 5-nitro-2-(3-phenylpropylamino)benzoic acid results in decreased positive regulation of voltage-gated chloride channel activity, in Neuroglia, Cell Line, Tumor (PMID 12843258)
- [5-nitro-2-(3-phenylpropylamino)benzoic acid results in decreased positive regulation of voltage-gated chloride channel activity] which results in decreased import of Chlorides, in Neuroglia, Cell Line, Tumor (PMID 12843258)
- 5-nitro-2-(3-phenylpropylamino)benzoic acid affects regulation of membrane potential, in Coronary Vessels, Myocytes, Smooth Muscle, Cells, Cultured (PMID 15108981)
- 5-nitro-2-(3-phenylpropylamino)benzoic acid affects regulation of voltage-gated chloride channel activity, in HEK293 Cells (PMID 33512997)
- [5-nitro-2-(3-phenylpropylamino)benzoic acid affects regulation of voltage-gated chloride channel activity] which results in decreased export of Chlorides, in HEK293 Cells (PMID 33512997)
- [5-nitro-2-(3-phenylpropylamino)benzoic acid affects regulation of voltage-gated chloride channel activity] which results in decreased voltage-gated channel activity, in HEK293 Cells (PMID 33512997)
- 5-nitro-2-(3-phenylpropylamino)benzoic acid inhibits the reaction [[azaspiracid affects regulation of voltage-gated chloride channel activity] which results in increased export of Chlorides], in HEK293 Cells (PMID 33512997)
- 5-nitro-2-(3-phenylpropylamino)benzoic acid inhibits the reaction [[azaspiracid affects regulation of voltage-gated chloride channel activity] which results in increased voltage-gated channel activity], in HEK293 Cells (PMID 33512997)
- 5-nitro-2-(3-phenylpropylamino)benzoic acid inhibits the reaction [tin protoporphyrin IX results in increased transepithelial chloride transport], in Caco-2 Cells (PMID 17215323)
- 5-nitro-2-(3-phenylpropylamino)benzoic acid results in decreased transepithelial chloride transport, in Caco-2 Cells (PMID 17215323)
- [5-nitro-2-(3-phenylpropylamino)benzoic acid co-treated with Air Pollutants, Occupational] results in decreased transepithelial transport, in Lung, Epithelial Cells, Cells, Cultured (PMID 28411035)
- [5-nitro-2-(3-phenylpropylamino)benzoic acid co-treated with Particulate Matter] results in decreased transepithelial transport, in Lung, Epithelial Cells, Cells, Cultured (PMID 28411035)
- 5-nitro-2-(3-phenylpropylamino)benzoic acid inhibits the reaction [SCT protein results in increased transepithelial transport], in Caco-2 Cells (PMID 10880878)
- 5-nitro-2-(3-phenylpropylamino)benzoic acid inhibits the reaction [[SCT protein results in increased transepithelial transport] which results in increased transport of Ions], in Caco-2 Cells (PMID 10880878)
- 5-nitro-2-(3-phenylpropylamino)benzoic acid results in decreased transepithelial transport, in Lung, Epithelial Cells, Cells, Cultured (PMID 28411035)
- Air Pollutants, Occupational inhibits the reaction [5-nitro-2-(3-phenylpropylamino)benzoic acid results in decreased transepithelial transport], in Lung, Epithelial Cells, Cells, Cultured (PMID 28411035)
- Particulate Matter inhibits the reaction [5-nitro-2-(3-phenylpropylamino)benzoic acid results in decreased transepithelial transport], in Lung, Epithelial Cells, Cells, Cultured (PMID 28411035)
- 5-nitro-2-(3-phenylpropylamino)benzoic acid results in decreased volume-sensitive chloride channel activity, in HEK293 Cells (PMID 29421809)
- 5-nitro-2-(3-phenylpropylamino)benzoic acid results in decreased xenobiotic transmembrane transport, in HEK293 Cells, Cell-Free System (PMID 15897250)
- [5-nitro-2-(3-phenylpropylamino)benzoic acid results in decreased xenobiotic transmembrane transport] which results in decreased export of Fluorodeoxyuridylate, in HEK293 Cells, Cell-Free System (PMID 15897250)
